Pathway figure: Pathway of maltodextrin phosphorolysis and glycolysis for regeneration of ATP and recycling of inorganic phosphate
Paper: Cell-free protein synthesis energized by slowly-metabolized maltodextrin. Yiran Wang, et al. BMC Biotechnol. 2009;9:58-58. PMC2716334, F1

Caption: Pathway of maltodextrin phosphorolysis and glycolysis for regeneration of ATP and recycling of inorganic phosphate. Maltodextrin phosphorylase, MP; phosphoglucomutase, PGM; and hexokinase, HK.
